Possible Homo sapiens genes, matched automatically to the figure's text: CD80, CD86, CD40, MYD88, TLR6, TLR2, TLR3, TLR9, CD14, MAL, TLR4, IL1B, CXCL1, CXCL2

Caption: Wolbachia-induced responses of specific cell types. Wolbachia-exposed dendritic cells are activated via the TLR2/6-MyD88-Mal pathway, as shown by enhanced expression of surface costimulatory molecules and produce proinflammatory cytokines, inducing a preferential type 1 (Th1) immune response (, ). Macrophages stimulated with Wolbachia or Wolbachia-containing but not Wolbachia-depleted filarial extracts enhance their surface expression of costimulatory molecules and produce proinflammatory cytokines and oxidative products. Macrophages can be homo- and heterotolerized by a subsequent stimulation, contributing to the immune downregulation characterizing the majority of filarial infections (, , , ). Neutrophils and corneal stromal cells are also able to interact with Wolbachia via the TLR2-MyD88 pathway, producing CXC chemokines and contributing to the inflammatory response to the parasite (–). Mast cells are stimulated by Wolbachia via TLR2 to degranulate and increase vascular permeability to facilitate establishment of infection (). Abbreviations: TLR, Toll-like receptor; CD, cluster of differentiation; MHCII, major histocompatibility complex class II; IL, interleukin; TNF-α, tumor necrosis factor alpha; RANTES, regulated upon activation, normal T-cell expressed, and secreted; TGF-β, transforming growth factor β; NO, nitric oxide; MyD88, myeloid differentiation primary response gene (); Mal, MyD88 adaptor-like.
Paper: Onchocerciasis: the Role of Wolbachia Bacterial Endosymbionts in Parasite Biology, Disease Pathogenesis, and Treatment. Francesca Tamarozzi, et al. Clin Microbiol Rev. 2011 Jul;24(3):459-468. PMC3131055, Fig. 1
Pathway figure: Wolbachia-induced responses of specific cell types
